Terazosin
Canis lupus familiaris, Comparative Toxicogenomics Database, MeSH C041226

Effects on cell and tissue processes:
- Terazosin inhibits the reaction [Phenylephrine results in increased cardiac muscle contraction], in Heart Ventricles (PMID 15623230)
- Terazosin inhibits the reaction [Dopamine results in increased regulation of blood pressure], in Blood Vessels (PMID 2858584)
- Terazosin inhibits the reaction [Phenylephrine results in increased regulation of blood pressure], in Cardiovascular System (PMID 15623230)
- Terazosin inhibits the reaction [Phenylephrine results in decreased regulation of heart rate], in Heart (PMID 15623230)
